bucidarasin B
Homo sapiens, Comparative Toxicogenomics Database, MeSH C456403

Effects on cell and tissue processes:
- bucidarasin B results in decreased cellular metabolic process, in KB Cells (PMID 11814793)
- bucidarasin B results in decreased cellular metabolic process, in A549 Cells (PMID 11814793)
- bucidarasin B results in decreased cellular metabolic process, in Ovary, Cell Line, Tumor (PMID 11814793)
- bucidarasin B results in decreased cellular metabolic process, in Kidney, Cell Line, Tumor (PMID 11814793)
- bucidarasin B results in decreased cellular metabolic process, in Intestine, Large, Cell Line, Tumor (PMID 11814793)
- bucidarasin B results in decreased cellular metabolic process, in MCF-7 Cells (PMID 11814793)
- bucidarasin B results in decreased cellular metabolic process, in Bone and Bones, Cell Line, Tumor (PMID 11814793)
- bucidarasin B results in decreased cellular metabolic process, in Brain, Cell Line, Tumor (PMID 11814793)
- bucidarasin B results in decreased cellular metabolic process, in Melanocytes, Cell Line, Tumor (PMID 11814793)
